MNXR164812: sterol 14alpha-demethylase

Reaction: 4alpha,14alpha-dimethyl-cholesta-8-enol + 3 a reduced flavin + 3 O2 = 4alpha-methyl-cholesta-8,14-dienol + formate + 3 an oxidized flavin + 4 H2O
Not balanced or not checked.
Compounds:
- 4alpha,14alpha-dimethyl-cholesta-8-enol (MNXM14805; metacycM:CPD-4182), C29H50O, charge 0, SMILES CC(C)CCC[C@@H](C)[C@H]1CC[C@@]2(C)C3=C(CC[C@]12C)[C@@]1(C)CC[C@H](O)[C@@H](C)[C@@H]1CC3
- a reduced flavin (MNXM728238; chebi:62787), C12H11N4O2*, charge 0, SMILES [*]N1C2=CC(C)=C(C)C=C2NC2=C1NC(=O)NC2=O
- O2 (MNXM735438; chebi:15379), O2, charge 0, SMILES O=O
- 4alpha-methyl-cholesta-8,14-dienol (MNXM37782; metacycM:CPD-4183), C28H46O, charge 0, SMILES CC(C)CCC[C@@H](C)[C@H]1CC=C2C3=C(CC[C@@]21C)[C@@]1(C)CC[C@H](O)[C@@H](C)[C@@H]1CC3
- formate (MNXM39; chebi:15740), CHO2, charge -1, SMILES [H]C(=O)[O-]
- an oxidized flavin (MNXM729100; chebi:60531), C12H8N4O2*, charge -1, SMILES [*]N1C2=CC(C)=C(C)C=C2N=C2C(=O)[N-]C(=O)N=C21
- H2O (WATER; mnx:WATER), H2O, charge 0, SMILES [H]O[H]
EC numbers: 1.14.14.154 (sterol 14alpha-demethylase)

The same reaction in each source database:
- MetaCyc RXN-20438: 4alpha,14alpha-dimethyl-cholesta-8-enol + 3 dioxygen + 3 a reduced [NADPH-hemoprotein reductase] => 4alpha-methyl-cholesta-8,14-dienol + formate + 4 H2O + 3 an oxidized [NADPH-hemoprotein reductase] + H+
